Pathway figure: Altered Protein Networks and Cellular Pathways in Severe West Nile Disease in Mice
Paper: Altered Protein Networks and Cellular Pathways in Severe West Nile Disease in Mice. Christophe Fraisier, et al. PLoS One. 2013;8(7):e68318. PMC3707916, F5
Automatic matches of the figure's words to Homo sapiens gene names (unchecked): DNM1, CYFIP2, PSMC3, HMGB1, TNF, NCAM1, CAMK4, APP, CASP3, BAX, BCL2, MAP2, DPYSL3, DPYSL2, GAP43

Caption: Host proteins that were found to be significantly differentially regulated by proteomic approaches were located in relevant pathways based on the IPA database results and a careful reading of published literature. The proteins that were determined to be differentially regulated in our study are indicated in the right portion of each panel, according to the different time-point comparisons. Several functions were altered during the course of WNV-infection in the mice brain, including: (A) The cytoskeleton remodeling associated with virus circulation as evidenced by the WNV hijacking of the clathrin-mediated endocytosis pathway (CME) and Rho GTPase signaling. (B) The perturbations of the protein ubiquitination pathway allowing viral proteins to avoid degradation and/or antigen presentation. (C) The regulation of the JAK/STAT signaling pathway corresponding to an evasion mechanism against activation of the antiviral response. (D) The kinetic modulation of the inflammatory response leading to brain injuries. (E) Cell death comprising neuronal necrosis and apoptotic phenomena. (F) The brain damage reflected by the abundance variation of numerous proteins involved in the deterioration of neurological functions. Known partners of identified differentially regulated molecules are indicated. Anti-viral strategies and potential biomarker candidates associated with the severity of clinical evolution are suggested as indicated in green and blue, respectively. A legend is shown in the bottom left corner. Abbreviations of IPA-uploaded proteins are listed in , and . The others are listed as follows: Bax, Bcl2-associated X protein; BBB, blood-brain barrier; Bcl2, B-cell lymphoma 2; Casp.3, Caspase 3; Cdc42, cell division cycle 42; E1 and E2, ubiquitin-conjugating enzyme; E3, ubiquitin protein ligase; IFN, interferon; IL, interleukin; IRF9, interferon regulatory factor 9; ISG, interferon-stimulated gene; ISGF3, IFN stimulated gene factor 3; ISRE, interferon-stimulated response element; JAK1, Janus kinase 1; NS-V, non-structural viral protein; TLR, Toll-like receptor; TNF-α, tumor necrosis factor alpha; TYK2, tyrosine kinase 2; Ub, ubiquitin.
